MNXR114793: reaction in the MetaNetX namespace

Reaction: valienol 1-phosphate (MNXM162719) + 2 H(+) (MNXM1) = Valienol 7-phosphate (MNXM163602)
Mass and charge balanced.

The same reaction in each source database:
- KEGG R11499: Valienol 7-phosphate <=> Valienol 1-phosphate
- MetaCyc RXN-17383: valienol 7-phosphate => valienol 1-phosphate
- ModelSEED rxn44646: valienol 7-phosphate = (1S,4R,5S,6R)-4,5,6-trihydroxy-3-(hydroxymethyl)cyclohex-2-en-1-yl phosphate
